Organism: Bacillus cereus (strain B4264)

Member: Phosphatidylglycerol--prolipoprotein diacylglyceryl transferase, gene lgt (BCB4264_A5281), UniProt B7HEG3, EC 2.5.1.145
  L-cysteinyl-[prolipoprotein] + a 1,2-diacyl-sn-glycero-3-phospho-(1'-sn-glycerol) = an S-1,2-diacyl-sn-glyceryl-L-cysteinyl-[prolipoprotein] + sn-glycerol 1-phosphate + H(+) [RHEA:56712]
  Location: Cell membrane; Multi-pass membrane protein
  Evidence for the pathway: by sequence model

Pathway: lipoprotein biosynthesis (diacylglyceryl transfer) (protein modification) in Bacillus cereus (strain B4264).
